Organism: Homo sapiens
Modification: phosphorylation

Substrates and sites (the sources may list a subunit or partner of the modifying enzyme):
1. H2AX: Tyr143 [Reactome, SIGNOR, Sparser; PMID 20965415, 30013081]

Enzyme: EYA1
Protein name: Protein phosphatase EYA1